IER3IP1 (immediate early response 3 interacting protein 1)
Signalling relations curated in SPIKE. Organism: Homo sapiens.

- Interacts with: ANKRD34A (Y2H) [PMID 16169070, 17145710]; TRAF6 (Y2H) [PMID 17145710, 17353931]